Makisterone B
KEGG compound C08829

[Properties]
Formula: C28H46O7
Exact mass: 494.3244
Mol weight: 494.66

[Classification]
Lipids > ST  Sterol lipids > ST01 Sterols > ST0103 Ergosterols and C24-methyl derivatives
Phytochemical compounds > Terpenoids > Steroids > Ergostane

[Cross-references]
CAS: 20512-31-6
PubChem: 11022
LIPIDMAPS: LMST01031017
KNApSAcK: C00003660
NIKKAJI: J15.182C
